Ntrk2 (MGI:MGI:97384)
Organism: Mus musculus
Type: Gene Ontology causal activity model

Annotated activities:
- Ntrk2 acts causally upstream of or within positive regulation of peptidyl-serine phosphorylation (occurs in paraventricular hypothalamic nucleus) [mutant phenotype: PMID 23878391]
- Ntrk2 acts causally upstream of or within retinal rod cell development [mutant phenotype: PMID 10516311]
- Ntrk2 acts causally upstream of or within myelination in peripheral nervous system [genetic interaction: PMID 20553714]
- Ntrk2 acts causally upstream of or within positive regulation of nuclear receptor-mediated glucocorticoid signaling pathway [sequence orthology: GO_REF:0000008]
- Ntrk2 acts causally upstream of or within vasculogenesis (occurs in heart) [mutant phenotype: PMID 16264195]
- Ntrk2 acts causally upstream of or within retina development in camera-type eye [mutant phenotype: PMID 25542970]
- Ntrk2 acts causally upstream of or within neuronal action potential propagation [genetic interaction: PMID 20553714]
- Ntrk2 acts causally upstream of or within vasculogenesis (occurs in arterial system) [mutant phenotype: PMID 16264195]
- Ntrk2 acts causally upstream of or within feeding behavior [mutant phenotype: PMID 12796784]
- Ntrk2 acts causally upstream of or within neuromuscular junction development [mutant phenotype: PMID 10595510]
- Ntrk2 acts causally upstream of or within vasculogenesis (occurs in venous system) [mutant phenotype: PMID 16264195]
- Ntrk2 acts causally upstream of or within mechanoreceptor differentiation (occurs in fibula; results in acquisition of features of mechanoreceptor cell) [mutant phenotype: PMID 15376326]
- Ntrk2 acts causally upstream of or within regulation of metabolic process [mutant phenotype: PMID 12796784]
- Ntrk2 acts causally upstream of or within glutamate secretion [physical interaction: PMID 16819522]
- Ntrk2 acts causally upstream of or within cellular response to amino acid stimulus (occurs in retina ganglion cell layer) [direct assay: PMID 25542970]
- Ntrk2 has protein binding; input Ntf3 [physical interaction: PMID 11684666]
- Ntrk2 has protein binding; input Gipc1 [physical interaction: PMID 16819522]
- Ntrk2 has protein binding; input Bclaf1 [physical interaction: PMID 11591653]
- Ntrk2 has protein binding; input Trip13 [physical interaction: PMID 11591653]
Other statements:
- Ntrk2 (located in cytosol (part of esophagus muscularis)) [direct assay: PMID 11083466]
- Ntrk2 (located in endosome (part of hippocampus; part of neuron)) [direct assay: PMID 24035762]
- Ntrk2 (located in plasma membrane) [direct assay: PMID 12646573]
- Ntrk2 (located in postsynaptic density (part of hippocampus)) [direct assay: PMID 24069373]
- Ntrk2 (located in postsynaptic membrane (part of neuromuscular junction)) [direct assay: PMID 10595510]
- Ntrk2 (located in postsynaptic membrane) [direct assay: PMID 10595510]
- Ntrk2 (located in terminal bouton) [direct assay: PMID 16819522]
- Ntrk2 (part of signaling receptor complex) [sequence orthology: PMID 23382219]